TRPC4AP: innate immunity interactions
Curated in InnateDB. Organism: Homo sapiens.

CUL4A physically associates with TRPC4AP (physical association). anti tag coimmunoprecipitation, epithelial cell, embryonic kidney cell line, PMID 21145461